Reaction: 13 hexadecanoate (MNXM108) + 2 octadecanoate (MNXM236) + 33 fa3 (MNXM3272) + 15 fa6 (MNXM3273) + 12 fa1 (MNXM3990) + 7 11-methyldodecanoate (MNXM58383) + 25 octadecenoate (MNXM65309) + 13 fa11 (MNXM734130) + 3 heptadecanoate (n-C17:0) (MNXM8706) + 25 heptadecenoate (n-C17:1) (MNXM8709) + 2 pentadecanoate (n-C15:0) (MNXM8997) + 12 pentadecenoate (n-C15:1) (MNXM8999) + 38 hexadecenoate (MNXM900) + 200 acyl-glycerophosphoglycerol (MNXM90938) = 200 Phosphatidylglycerol (MNXM725992) + 200 H2O (WATER)
Not balanced or not checked.
Compounds:
- hexadecanoate (MNXM108; chebi:7896), C16H31O2, charge -1, SMILES CCCCCCCCCCCCCCCC(=O)[O-]
- octadecanoate (MNXM236; chebi:25629), C18H35O2, charge -1, SMILES CCCCCCCCCCCCCCCCCC(=O)[O-]
- fa3 (MNXM3272; seedM:cpd11436)
- fa6 (MNXM3273; seedM:cpd11440)
- fa1 (MNXM3990; seedM:cpd11430)
- 11-methyldodecanoate (MNXM58383; chebi:77197), C13H25O2, charge -1, SMILES CC(C)CCCCCCCCCC(=O)[O-]
- octadecenoate (MNXM65309; chebi:78049), CO2*, charge -1, SMILES [*]C(=O)[O-]
- fa11 (MNXM734130; seedM:cpd11431)
- heptadecanoate (n-C17:0) (MNXM8706; seedM:cpd17019)
- heptadecenoate (n-C17:1) (MNXM8709; seedM:cpd17020)
- pentadecanoate (n-C15:0) (MNXM8997; seedM:cpd17034)
- pentadecenoate (n-C15:1) (MNXM8999; seedM:cpd17030)
- hexadecenoate (MNXM900; seedM:cpd15237)
- acyl-glycerophosphoglycerol (MNXM90938; seedM:cpd15648)
- Phosphatidylglycerol (MNXM725992; seedM:cpd11652), C8H12O10P*2, charge -1, SMILES [*]C(=O)OC[C@H](COP(=O)([O-])OC[C@@H](O)CO)OC([*])=O
- H2O (WATER; mnx:WATER), H2O, charge 0, SMILES [H]O[H]

The same reaction in each source database:
- ModelSEED: H2O + Phosphatidylglycerol = 0.065 Palmitate + 0.01 ocdca + 0.06 fa1 + 0.065 fa11 + 0.165 fa3 + 0.075 fa6 + 0.19 hexadecenoate + 0.125 octadecenoate + acyl-glycerophosphoglycerol + 0.035 Iso-C13:0 + 0.015 heptadecanoate (n-C17:0) + 0.125 heptadecenoate (n-C17:1) + 0.06 pentadecenoate (n-C15:1) + 0.01 pentadecanoate (n-C15:0)

Names: Phospholipase PG (S. oneidensis); PLIPPG_SO

Source identifiers: ModelSEED rxn13739
MetaNetX MNXR144874
